Reaction: ADP-L-glycero-beta-D-manno-heptose + galactosyl-(glucosyl)3-(heptosyl)3-Kdo2-lipid A-bisphosphate = lipid A-core + ADP
Not balanced or not checked.

The same reaction in each source database:
- ModelSEED: ADP-L-glycero-D-manno-heptose + galactosyl-(glucosyl)3-(heptosyl)3-Kdo2-lipid A-bisphosphate = ADP + lipid A-core

Names: RXN0-5127.c; RXN0-5127.p
EC numbers: 2.4.-.-
Source identifiers: ModelSEED rxn26117, ModelSEED rxn26118
MetaNetX MNXR177678
